Organism: Homo sapiens
EC: 2.3.1.225, 2.3.1.-
Specific function: Palmitoyltransferase specific for a subset of neuronal proteins, including SNAP25, DLG4/PSD95, GAD2, SYT1 and HD. Palmitoylates MPP1 in erythrocytes. May be involved in the sorting or targeting of critical proteins involved in the initiating events of endocytosis at the plasma membrane. Has transforming activity. Mediates Mg(2+) transport.

Reactions
Palmityl-CoA+protein-cysteine = S-palmitoyl protein + Coenzyme A (experimental data)

Associated metabolites
Palmityl-CoA; Coenzyme A

Gene Ontology
Biological process: positive regulation of I-kappaB kinase/NF-kappaB cascade; protein palmitoylation; lipoprotein transport
Cellular component: integral to membrane; Golgi-associated vesicle membrane
Molecular function: metal ion binding; zinc ion binding; signal transducer activity; magnesium ion transmembrane transporter activity; protein-cysteine S-palmitoleyltransferase activity

Protein: Palmitoyltransferase ZDHHC17 (gene ZDHHC17, UniProt Q8IUH5, HMDBP12017, locus 12q21.2); also called Huntingtin yeast partner H, Huntingtin-interacting protein 14, Huntingtin-interacting protein 3, Huntingtin-interacting protein H, Putative MAPK-activating protein PM11, Putative NF-kappa-B-activating protein 205, Zinc finger DHHC domain-containing protein 17, HIP-14, HIP-3, DHHC-17